MNXR145899: Phosphatidylinositol nuclear transport (diffusion)

Reaction: 1-phosphatidyl-1D-myo-inositol(1-) [side 1] = 1-phosphatidyl-1D-myo-inositol(1-) [side 2]
Mass and charge balanced. Transport between compartments.
Compounds:
- 1-phosphatidyl-1D-myo-inositol(1-) (MNXM730338; biggM:pail_cho)

The same reaction in each source database:
- BiGG PAIL_CHOtn (Phosphatidylinositol nuclear transport (diffusion)): 1-phosphatidyl-1D-myo-inositol(1-) [nucleus] = 1-phosphatidyl-1D-myo-inositol(1-) [cytosol]
